Isoproterenol (part 9 of 10)
Rattus norvegicus, Comparative Toxicogenomics Database, MeSH D007545

- Isoproterenol results in increased negative regulation of P-type sodium:potassium-exchanging transporter activity, in Heart, Membranes (PMID 35014750)
- Apigenin inhibits the reaction [Isoproterenol results in increased negative regulation of superoxide dismutase activity], in Myoblasts, Cardiac, Cell Line (PMID 30152906)
- Berberine inhibits the reaction [Isoproterenol results in increased negative regulation of superoxide dismutase activity], in Heart, Blood, Serum (PMID 38981847)
- Enalapril inhibits the reaction [Isoproterenol results in increased negative regulation of superoxide dismutase activity], in Heart (PMID 30623541)
- Hesperidin inhibits the reaction [Isoproterenol results in increased negative regulation of superoxide dismutase activity], in Heart (PMID 30623541)
- Isoproterenol results in increased negative regulation of superoxide dismutase activity, in Heart (PMID 30623541, 35014750)
- Isoproterenol results in increased negative regulation of superoxide dismutase activity, in Myoblasts, Cardiac, Cell Line (PMID 30152906)
- Isoproterenol results in increased negative regulation of superoxide dismutase activity, in Myocardium (PMID 32007421)
- Isoproterenol results in increased negative regulation of superoxide dismutase activity, in Heart, Blood, Serum (PMID 38981847)
- bisabolol inhibits the reaction [Isoproterenol results in increased negative regulation of systemic arterial blood pressure], in Cardiovascular System (PMID 30088836)
- Enalapril inhibits the reaction [Isoproterenol results in increased negative regulation of systemic arterial blood pressure], in Cardiovascular System (PMID 30623541)
- Hesperidin inhibits the reaction [Isoproterenol results in increased negative regulation of systemic arterial blood pressure], in Cardiovascular System (PMID 30623541)
- Isoproterenol results in increased negative regulation of systemic arterial blood pressure, in Cardiovascular System (PMID 30088836, 30623541)
- Isoproterenol results in increased negative regulation of transferase activity, in Myocardium (PMID 32007421)
- Rosuvastatin Calcium inhibits the reaction [Isoproterenol results in increased negative regulation of transferase activity], in Myocardium (PMID 32007421)
- Tretinoin inhibits the reaction [Isoproterenol results in increased negative regulation of transferase activity], in Myocardium (PMID 32007421)
- Isoproterenol results in increased negative regulation of triglyceride metabolic process, in Serum (PMID 26056852)
- oleuropein inhibits the reaction [Isoproterenol results in increased negative regulation of triglyceride metabolic process], in Serum (PMID 26056852)
- [Desoxycorticosterone co-treated with Sodium Chloride] inhibits the reaction [Isoproterenol results in increased negative regulation of vasoconstriction], in Heart, Coronary Vessels (PMID 33338514)
- Isoproterenol results in increased negative regulation of vasoconstriction, in Heart, Coronary Vessels (PMID 33338514)
- [Isoproterenol co-treated with Caffeine] results in decreased nitric oxide biosynthetic process, in Kidney (PMID 29447158)
- [Isoproterenol co-treated with Caffeine] results in decreased nitric oxide biosynthetic process, in Plasma (PMID 29447158)
- Isoproterenol affects nitric oxide metabolic process, in Myocardium (PMID 35130744)
- [Isoproterenol affects nitric oxide metabolic process] which results in increased abundance of Nitric Oxide, in Myocardium (PMID 35130744)
- Rosuvastatin Calcium inhibits the reaction [[Isoproterenol affects nitric oxide metabolic process] which results in increased abundance of Nitric Oxide], in Myocardium (PMID 35130744)
- [Isoproterenol co-treated with Caffeine] results in decreased nitric-oxide synthase activity, in Kidney (PMID 29447158)
- Isoproterenol affects pantothenate metabolic process, in Heart (PMID 32924446)
- [Isoproterenol affects pantothenate metabolic process] which results in decreased abundance of dexpanthenol, in Heart (PMID 32924446)
- 7-hydroxycoumarin inhibits the reaction [Isoproterenol results in decreased phospholipid biosynthetic process], in Heart (PMID 26995004)
- Isoproterenol results in decreased phospholipid biosynthetic process, in Heart (PMID 26995004)
- Arbutin inhibits the reaction [[Isoproterenol affects phospholipid metabolic process] which results in decreased abundance of Phospholipids], in Heart (PMID 32757845)
- Arbutin inhibits the reaction [[Isoproterenol affects phospholipid metabolic process] which results in decreased abundance of Phospholipids], in Liver (PMID 32757845)
- Isoproterenol affects phospholipid metabolic process, in Plasma (PMID 33242989)
- Isoproterenol affects phospholipid metabolic process, in Heart (PMID 32757845, 33242989)
- Isoproterenol affects phospholipid metabolic process, in Liver (PMID 32757845)
- [Isoproterenol affects phospholipid metabolic process] which results in decreased abundance of Phospholipids, in Heart (PMID 32757845, 33242989)
- [Isoproterenol affects phospholipid metabolic process] which results in decreased abundance of Phospholipids, in Liver (PMID 32757845)
- [Isoproterenol affects phospholipid metabolic process] which results in increased abundance of Phospholipids, in Plasma (PMID 33242989)
- zingiberene inhibits the reaction [[Isoproterenol affects phospholipid metabolic process] which results in decreased abundance of Phospholipids], in Heart (PMID 33242989)
- zingiberene inhibits the reaction [[Isoproterenol affects phospholipid metabolic process] which results in increased abundance of Phospholipids], in Plasma (PMID 33242989)
- Isoproterenol results in increased positive regulation of adenylate cyclase activity, in Heart (PMID 20074626)
- Isoproterenol results in increased positive regulation of adenylate cyclase activity, in Liver (PMID 20074626)
- Isoproterenol results in increased positive regulation of adenylate cyclase activity, in Cerebellum (PMID 20074626)
- Apigenin inhibits the reaction [Isoproterenol results in increased positive regulation of apoptotic process], in Myoblasts, Cardiac, Cell Line (PMID 30152906)
- Enalapril inhibits the reaction [Isoproterenol results in increased positive regulation of apoptotic process], in Heart (PMID 30623541)
- Hesperidin inhibits the reaction [Isoproterenol results in increased positive regulation of apoptotic process], in Heart (PMID 30623541)
- Isoproterenol results in increased positive regulation of apoptotic process, in Lung (PMID 28266775)
- Isoproterenol results in increased positive regulation of apoptotic process, in Heart (PMID 30623541)
- Isoproterenol results in increased positive regulation of apoptotic process, in Myoblasts, Cardiac, Cell Line (PMID 30152906)
- Isoproterenol results in increased positive regulation of ATPase-coupled calcium transmembrane transporter activity, in Myocardium (PMID 24201307)
- Isoproterenol results in increased positive regulation of ATPase-coupled calcium transmembrane transporter activity, in Heart, Membranes (PMID 35014750)
- Vincristine inhibits the reaction [Isoproterenol results in increased positive regulation of ATPase-coupled calcium transmembrane transporter activity], in Myocardium (PMID 24201307)
- Isoproterenol results in decreased positive regulation of ATP biosynthetic process, in Myocytes, Cardiac (PMID 25045214)
- Sirolimus inhibits the reaction [Isoproterenol results in decreased positive regulation of ATP biosynthetic process], in Myocytes, Cardiac (PMID 25045214)
- TNF protein inhibits the reaction [Sirolimus inhibits the reaction [Isoproterenol results in decreased positive regulation of ATP biosynthetic process]], in Myocytes, Cardiac, Cells, Cultured (PMID 25045214)
- Isoproterenol results in increased positive regulation of autophagosome assembly, in Heart, Heart Ventricles, Myocytes, Cardiac (PMID 38735590)
- Vorinostat analog inhibits the reaction [Isoproterenol results in increased positive regulation of autophagosome assembly], in Heart, Heart Ventricles, Myocytes, Cardiac (PMID 38735590)
- Berberine promotes the reaction [Isoproterenol results in increased positive regulation of autophagy], in Heart (PMID 38981847)
- Isoproterenol results in increased positive regulation of autophagy, in Heart (PMID 38981847)
- Cannabidiol promotes the reaction [Isoproterenol results in increased positive regulation of cardiac muscle contraction], in Heart Ventricles (PMID 33338514)
- Carvedilol inhibits the reaction [Isoproterenol results in increased positive regulation of cardiac muscle contraction], in Heart (PMID 25496245)
- imetit inhibits the reaction [Isoproterenol results in increased positive regulation of cardiac muscle contraction], in Heart (PMID 25496245)
- Isoproterenol results in increased positive regulation of cardiac muscle contraction, in Heart Ventricles (PMID 33338514)
- Isoproterenol results in increased positive regulation of cardiac muscle contraction, in Heart (PMID 25496245)
- Isoproterenol metabolite results in increased positive regulation of cell death, in Myoblasts, Cardiac, Cell Line (PMID 27744045)
- Isoproterenol results in increased positive regulation of cell death, in Myoblasts, Cardiac, Cell Line (PMID 27744045)
- N'-(1-(2-(4-(4,4,5,5-tetramethyl-1,3,2-dioxaborolan-2-yl)benzyloxy)phenyl)ethylidene)isonicotinohydrazide inhibits the reaction [Isoproterenol metabolite results in increased positive regulation of cell death], in Myoblasts, Cardiac, Cell Line (PMID 27744045)
- N'-(1-(2-(4-(4,4,5,5-tetramethyl-1,3,2-dioxaborolan-2-yl)benzyloxy)phenyl)ethylidene)isonicotinohydrazide inhibits the reaction [Isoproterenol results in increased positive regulation of cell death], in Myoblasts, Cardiac, Cell Line (PMID 27744045)
- N'-(1-(2-(4-(4,4,5,5-tetramethyl-1,3,2-dioxaborolan-2-yl)benzyloxy)phenyl)ethylidene)isonicotinohydrazide metabolite inhibits the reaction [Isoproterenol metabolite results in increased positive regulation of cell death], in Myoblasts, Cardiac, Cell Line (PMID 27744045)
- N'-(1-(2-(4-(4,4,5,5-tetramethyl-1,3,2-dioxaborolan-2-yl)benzyloxy)phenyl)ethylidene)isonicotinohydrazide metabolite inhibits the reaction [Isoproterenol results in increased positive regulation of cell death], in Myoblasts, Cardiac, Cell Line (PMID 27744045)
- Isoproterenol results in increased positive regulation of cell population proliferation, in Myocardium, Fibroblasts, Cells, Cultured (PMID 26692091)
- MIR214 mRNA promotes the reaction [Isoproterenol results in increased positive regulation of cell population proliferation], in Myocardium, Fibroblasts, Cells, Cultured (PMID 26692091)
- G3BP2 protein promotes the reaction [Isoproterenol results in increased positive regulation of cell size], in Myocytes, Cardiac, Cells, Cultured (PMID 28816235)
- Isoproterenol results in increased positive regulation of cell size, in Myocytes, Cardiac (PMID 25045214)
- Isoproterenol results in increased positive regulation of cell size, in Myocytes, Cardiac, Cells, Cultured (PMID 28816235)
- pyrrolidine dithiocarbamic acid inhibits the reaction [Isoproterenol results in increased positive regulation of cell size], in Myocytes, Cardiac, Cells, Cultured (PMID 28816235)
- RELA mRNA promotes the reaction [Isoproterenol results in increased positive regulation of cell size], in Myocytes, Cardiac, Cells, Cultured (PMID 28816235)
- Sirolimus inhibits the reaction [Isoproterenol results in increased positive regulation of cell size], in Myocytes, Cardiac (PMID 25045214)
- TNF protein inhibits the reaction [Sirolimus inhibits the reaction [Isoproterenol results in increased positive regulation of cell size]], in Myocytes, Cardiac, Cells, Cultured (PMID 25045214)
- Enalapril inhibits the reaction [Isoproterenol results in increased positive regulation of cellular extravasation], in Heart, Leukocytes (PMID 30623541)
- Hesperidin inhibits the reaction [Isoproterenol results in increased positive regulation of cellular extravasation], in Heart, Leukocytes (PMID 30623541)
- Isoproterenol results in increased positive regulation of cellular extravasation, in Heart, Leukocytes (PMID 30623541, 35014750)
- Isoproterenol results in decreased positive regulation of cellular respiration, in Heart (PMID 25045214)
- Sirolimus inhibits the reaction [Isoproterenol results in decreased positive regulation of cellular respiration], in Heart (PMID 25045214)
- Isoproterenol results in increased positive regulation of cilium beat frequency involved in ciliary motility, in Trachea, Cells, Cultured, Cilia (PMID 22411727)
- Isoproterenol results in increased positive regulation of collagen biosynthetic process, in Lung (PMID 28266775)
- Isoproterenol results in increased positive regulation of collagen biosynthetic process, in Myocardium, Fibroblasts, Cells, Cultured (PMID 26692091)
- Isoproterenol results in increased positive regulation of collagen biosynthetic process, in Heart (PMID 26692091)
- Isoproterenol results in increased positive regulation of collagen biosynthetic process, in Myocardium (PMID 35014750)
- MIR214 mRNA promotes the reaction [Isoproterenol results in increased positive regulation of collagen biosynthetic process], in Myocardium, Fibroblasts, Cells, Cultured (PMID 26692091)
- Isoproterenol results in increased positive regulation of cytokine production involved in inflammatory response, in Heart (PMID 24842192)
- Metformin inhibits the reaction [Isoproterenol results in increased positive regulation of cytokine production involved in inflammatory response], in Heart (PMID 24842192)
- Acrolein promotes the reaction [Isoproterenol results in increased positive regulation of cytolysis], in Myocytes, Cardiac (PMID 29414845)
- Isoproterenol results in increased positive regulation of cytolysis, in Myocytes, Cardiac (PMID 29414845)
- Plant Extracts inhibits the reaction [Acrolein promotes the reaction [Isoproterenol results in increased positive regulation of cytolysis]], in Myocytes, Cardiac (PMID 29414845)
- Isoproterenol results in decreased positive regulation of glutathione peroxidase activity, in Myocardium (PMID 24201307)
- Isoproterenol results in decreased positive regulation of glutathione peroxidase activity, in Heart (PMID 25537132)
- Quercetin inhibits the reaction [Isoproterenol results in decreased positive regulation of glutathione peroxidase activity], in Heart (PMID 25537132)
- Vincristine inhibits the reaction [Isoproterenol results in decreased positive regulation of glutathione peroxidase activity], in Myocardium (PMID 24201307)
- Vincristine inhibits the reaction [Isoproterenol results in decreased positive regulation of glutathione peroxidase activity], in Heart (PMID 25537132)
- alpha-pinene inhibits the reaction [Isoproterenol results in increased positive regulation of heart rate], in Heart (PMID 32602371)
- bisabolol inhibits the reaction [Isoproterenol results in increased positive regulation of heart rate], in Heart (PMID 30088836)
- Cannabidiol promotes the reaction [Isoproterenol results in increased positive regulation of heart rate], in Heart Ventricles (PMID 33338514)
- Enalapril inhibits the reaction [Isoproterenol results in increased positive regulation of heart rate], in Heart (PMID 30623541)
- Hesperidin inhibits the reaction [Isoproterenol results in increased positive regulation of heart rate], in Heart (PMID 30623541)
- Isoproterenol results in increased positive regulation of heart rate, in Heart (PMID 25537132, 30088836, 30623541)
- Quercetin inhibits the reaction [Isoproterenol results in increased positive regulation of heart rate], in Heart (PMID 25537132)
- sinapinic acid inhibits the reaction [Isoproterenol results in increased positive regulation of heart rate], in Heart (PMID 32627257)
- Vincristine inhibits the reaction [Isoproterenol results in increased positive regulation of heart rate], in Heart (PMID 25537132)
- Isoproterenol results in increased positive regulation of high-density lipoprotein particle clearance, in Serum (PMID 26056852)
- oleuropein inhibits the reaction [Isoproterenol results in increased positive regulation of high-density lipoprotein particle clearance], in Serum (PMID 26056852)
- Apigenin inhibits the reaction [Isoproterenol results in increased positive regulation of I-kappaB kinase/NF-kappaB signaling], in Myoblasts, Cardiac, Cell Line (PMID 30152906)
- Isoproterenol results in increased positive regulation of I-kappaB kinase/NF-kappaB signaling, in Myoblasts, Cardiac, Cell Line (PMID 30152906)
- Enalapril inhibits the reaction [Isoproterenol results in increased positive regulation of inflammatory response], in Heart (PMID 30623541)
- Hesperidin inhibits the reaction [Isoproterenol results in increased positive regulation of inflammatory response], in Heart (PMID 30623541)
- Isoproterenol results in increased positive regulation of inflammatory response, in Heart (PMID 26056852, 30623541)
- Isoproterenol results in increased positive regulation of inflammatory response, in Heart, Liver (PMID 33998037)
- nuciferine inhibits the reaction [Isoproterenol results in increased positive regulation of inflammatory response], in Heart, Liver (PMID 33998037)
- oleuropein inhibits the reaction [Isoproterenol results in increased positive regulation of inflammatory response], in Heart (PMID 26056852)
- Enalapril inhibits the reaction [Isoproterenol results in increased positive regulation of JNK cascade], in Heart (PMID 30623541)
- Hesperidin inhibits the reaction [Isoproterenol results in increased positive regulation of JNK cascade], in Heart (PMID 30623541)
- Isoproterenol results in increased positive regulation of JNK cascade, in Heart (PMID 30623541)
- Berberine inhibits the reaction [Isoproterenol results in increased positive regulation of lipid catabolic process], in Heart, Blood, Serum (PMID 38981847)
- Isoproterenol results in increased positive regulation of lipid catabolic process (PMID 15000448)
- Isoproterenol results in increased positive regulation of lipid catabolic process, in Blood, Serum (PMID 33998037)
- Isoproterenol results in increased positive regulation of lipid catabolic process, in Heart, Blood, Serum (PMID 38981847)
- nuciferine inhibits the reaction [Isoproterenol results in increased positive regulation of lipid catabolic process], in Blood, Serum (PMID 33998037)
- Acrolein promotes the reaction [Isoproterenol results in increased positive regulation of macrophage chemotaxis], in Heart (PMID 29414845)
- Isoproterenol results in increased positive regulation of macrophage chemotaxis, in Heart (PMID 29414845)
- Plant Extracts inhibits the reaction [Acrolein promotes the reaction [Isoproterenol results in increased positive regulation of macrophage chemotaxis]], in Heart (PMID 29414845)
- benidipine inhibits the reaction [Isoproterenol results in increased positive regulation of mitochondrial membrane permeability involved in apoptotic process], in Heart (PMID 25269373)
- Isoproterenol results in increased positive regulation of mitochondrial membrane permeability involved in apoptotic process, in Heart (PMID 25269373)
- Apigenin inhibits the reaction [Isoproterenol results in decreased positive regulation of mitochondrial membrane potential], in Myoblasts, Cardiac, Cell Line (PMID 30152906)
- Isoproterenol results in decreased positive regulation of mitochondrial membrane potential, in Myocytes, Cardiac, Cells, Cultured (PMID 25045214)
- Isoproterenol results in decreased positive regulation of mitochondrial membrane potential, in Myoblasts, Cardiac, Cell Line (PMID 30152906)
- Sirolimus inhibits the reaction [Isoproterenol results in decreased positive regulation of mitochondrial membrane potential], in Myocytes, Cardiac, Cells, Cultured (PMID 25045214)
- TNF protein inhibits the reaction [Sirolimus inhibits the reaction [Isoproterenol results in decreased positive regulation of mitochondrial membrane potential]], in Myocytes, Cardiac, Cells, Cultured (PMID 25045214)
- Enalapril inhibits the reaction [Isoproterenol results in increased positive regulation of necrotic cell death], in Myocytes, Cardiac (PMID 30623541)
- Hesperidin inhibits the reaction [Isoproterenol results in increased positive regulation of necrotic cell death], in Myocytes, Cardiac (PMID 30623541)
- Isoproterenol affects positive regulation of necrotic cell death, in Heart (PMID 24286936)
- Isoproterenol results in increased positive regulation of necrotic cell death, in Myocytes, Cardiac (PMID 30623541)
- Isoproterenol results in increased positive regulation of necrotic cell death, in Heart (PMID 26056852, 35014750)
- Isoproterenol results in increased positive regulation of necrotic cell death, in Heart, Myocytes, Cardiac (PMID 35940283)
- oleuropein inhibits the reaction [Isoproterenol results in increased positive regulation of necrotic cell death], in Heart (PMID 26056852)
- G3BP2 protein promotes the reaction [Isoproterenol results in increased positive regulation of NF-kappaB transcription factor activity], in Myocytes, Cardiac, Cells, Cultured (PMID 28816235)
- Isoproterenol results in increased positive regulation of NF-kappaB transcription factor activity, in Myocytes, Cardiac, Cells, Cultured (PMID 28816235)
- pyrrolidine dithiocarbamic acid inhibits the reaction [Isoproterenol results in increased positive regulation of NF-kappaB transcription factor activity], in Myocytes, Cardiac, Cells, Cultured (PMID 28816235)
- Isoproterenol results in increased positive regulation of NIK/NF-kappaB signaling, in Myocytes, Cardiac (PMID 25045214)
- Sirolimus inhibits the reaction [Isoproterenol results in increased positive regulation of NIK/NF-kappaB signaling], in Myocytes, Cardiac (PMID 25045214)
- Isoproterenol results in increased positive regulation of nitric oxide biosynthetic process, in Heart (PMID 23872883, 35014750)
- Isoproterenol results in increased positive regulation of nitric oxide biosynthetic process, in Myocardium (PMID 32007421)
- [Isoproterenol results in increased positive regulation of nitric oxide biosynthetic process] which results in increased abundance of Nitric Oxide, in Heart (PMID 23872883)
- Plant Extracts inhibits the reaction [Isoproterenol results in increased positive regulation of nitric oxide biosynthetic process], in Heart (PMID 23872883)
- Plant Extracts inhibits the reaction [[Isoproterenol results in increased positive regulation of nitric oxide biosynthetic process] which results in increased abundance of Nitric Oxide], in Heart (PMID 23872883)
- Rosuvastatin Calcium inhibits the reaction [Isoproterenol results in increased positive regulation of nitric oxide biosynthetic process], in Myocardium (PMID 32007421)
- Tretinoin inhibits the reaction [Isoproterenol results in increased positive regulation of nitric oxide biosynthetic process], in Myocardium (PMID 32007421)
- Isoproterenol results in increased positive regulation of phagocytosis, in Myocardium (PMID 35014750)
- bellidifolin inhibits the reaction [Isoproterenol results in increased positive regulation of phosphorylation of RNA polymerase II C-terminal domain], in Myocytes, Cardiac, Cell Line (PMID 37528096)
- Isoproterenol results in increased positive regulation of phosphorylation of RNA polymerase II C-terminal domain, in Myocytes, Cardiac, Cell Line (PMID 37528096)
- G3BP2 protein promotes the reaction [Isoproterenol results in increased positive regulation of protein import into nucleus], in Myocytes, Cardiac, Cells, Cultured (PMID 28816235)
- G3BP2 protein promotes the reaction [[Isoproterenol results in increased positive regulation of protein import into nucleus] which affects the localization of RELA protein], in Myocytes, Cardiac, Cells, Cultured (PMID 28816235)
- Isoproterenol results in increased positive regulation of protein import into nucleus, in Myocytes, Cardiac, Cells, Cultured (PMID 28816235)
- [Isoproterenol results in increased positive regulation of protein import into nucleus] which affects the localization of RELA protein, in Myocytes, Cardiac, Cells, Cultured (PMID 28816235)
- pyrrolidine dithiocarbamic acid promotes the reaction [Isoproterenol results in increased positive regulation of protein import into nucleus], in Myocytes, Cardiac, Cells, Cultured (PMID 28816235)
- pyrrolidine dithiocarbamic acid promotes the reaction [[Isoproterenol results in increased positive regulation of protein import into nucleus] which affects the localization of RELA protein], in Myocytes, Cardiac, Cells, Cultured (PMID 28816235)
- Enalapril inhibits the reaction [[Isoproterenol results in increased positive regulation of response to wounding] which results in increased positive regulation of protein secretion], in Heart (PMID 30623541)
- Hesperidin inhibits the reaction [[Isoproterenol results in increased positive regulation of response to wounding] which results in increased positive regulation of protein secretion], in Heart (PMID 30623541)
- [Isoproterenol results in increased positive regulation of response to wounding] which results in increased positive regulation of protein secretion, in Heart (PMID 30623541)
- Isoproterenol results in decreased positive regulation of P-type sodium:potassium-exchanging transporter activity, in Myocardium (PMID 24201307)
- Vincristine inhibits the reaction [Isoproterenol results in decreased positive regulation of P-type sodium:potassium-exchanging transporter activity], in Myocardium (PMID 24201307)
- Apigenin inhibits the reaction [Isoproterenol results in increased positive regulation of reactive oxygen species biosynthetic process], in Myoblasts, Cardiac, Cell Line (PMID 30152906)
- bellidifolin inhibits the reaction [[Isoproterenol results in increased positive regulation of reactive oxygen species biosynthetic process] which results in increased abundance of Reactive Oxygen Species], in Myocytes, Cardiac, Cell Line (PMID 37528096)
- benidipine inhibits the reaction [Isoproterenol results in increased positive regulation of reactive oxygen species biosynthetic process], in Heart (PMID 25269373)
- Isoproterenol metabolite results in increased positive regulation of reactive oxygen species biosynthetic process, in Myoblasts, Cardiac, Cell Line (PMID 27744045)
- Isoproterenol results in increased positive regulation of reactive oxygen species biosynthetic process, in Myoblasts, Cardiac, Cell Line (PMID 30152906)
- Isoproterenol results in increased positive regulation of reactive oxygen species biosynthetic process, in Heart (PMID 25269373)
- Isoproterenol results in increased positive regulation of reactive oxygen species biosynthetic process, in Heart, Heart Ventricles, Myocytes, Cardiac (PMID 38735590)
- Isoproterenol results in increased positive regulation of reactive oxygen species biosynthetic process, in Blood, Serum (PMID 33998037)
- [Isoproterenol results in increased positive regulation of reactive oxygen species biosynthetic process] which results in increased abundance of Reactive Oxygen Species, in Myocytes, Cardiac, Cell Line (PMID 37528096)
- N'-(1-(2-(4-(4,4,5,5-tetramethyl-1,3,2-dioxaborolan-2-yl)benzyloxy)phenyl)ethylidene)isonicotinohydrazide inhibits the reaction [Isoproterenol metabolite results in increased positive regulation of reactive oxygen species biosynthetic process], in Myoblasts, Cardiac, Cell Line (PMID 27744045)
- N'-(1-(2-(4-(4,4,5,5-tetramethyl-1,3,2-dioxaborolan-2-yl)benzyloxy)phenyl)ethylidene)isonicotinohydrazide metabolite inhibits the reaction [Isoproterenol metabolite results in increased positive regulation of reactive oxygen species biosynthetic process], in Myoblasts, Cardiac, Cell Line (PMID 27744045)
- nuciferine inhibits the reaction [Isoproterenol results in increased positive regulation of reactive oxygen species biosynthetic process], in Blood, Serum (PMID 33998037)
- Vorinostat analog inhibits the reaction [Isoproterenol results in increased positive regulation of reactive oxygen species biosynthetic process], in Heart, Heart Ventricles, Myocytes, Cardiac (PMID 38735590)
- [Desoxycorticosterone co-treated with Sodium Chloride] inhibits the reaction [Isoproterenol results in increased positive regulation of relaxation of cardiac muscle], in Heart Ventricles (PMID 33338514)
- Isoproterenol results in increased positive regulation of relaxation of cardiac muscle, in Heart Ventricles (PMID 33338514)
- [Acrolein results in increased positive regulation of response to drug] which results in increased susceptibility to Isoproterenol, in Myocytes, Cardiac (PMID 29414845)
